Glycan: (Gal)3 (Glc)1 (GlcNAc)2 (Neu)1 (Cer)1
KEGG glycan G04623

## Properties
Mass: 1304.2 (Cer)
Composition: (Gal)3 (Glc)1 (GlcNAc)2 (Neu)1 (Cer)1

## Cross-references
CCSD
GlyTouCan: G92797OS
JCGGDB: JCGG-STR011089
